SafC, O-methyltransferase (MITE MITE0000491; uniprot Q50859, genpept AAC44130.1)

Organism: Myxococcus xanthus
Cluster: saframycin Mx1 (MIBiG BGC0002706)
Cofactors: SAM
Entry retired

Reaction 1: methylation. O methylation of hydroxyltyrosine
  C[S+](CCC(N)C(=O)O)C[C@H]1O[C@@H](n2cnc3c(N)ncnc32)[C@H](O)[C@@H]1O.N[C@@H](Cc1ccc(O)c(O)c1)C(=O)O => COc1ccc(C[C@H](N)C(=O)O)cc1O + Nc1ncnc2c1ncn2[C@@H]1O[C@H](CSCCC(N)C(=O)O)[C@@H](O)[C@H]1O [intermediate]
  reaction SMARTS: [#8:12]-[#6:11]1:[#6:9](-[#8:10]):[#6:8]:[#6:7](-[#6:6]-[#6@@:2](-[#6:3](=[#8:4])-[#8:5])/[#7:1]):[#6:14]:[#6:13]:1.[#8:17]=[#6:16](-[#6:18](-[#6:20]-[#6:21]-[#16;+;H0:22](-[#6:24]/[#6@@:25]1-[#6@@:28](\[#8:30])-[#6@@:29](\[#8:31])-[#6@:27](/[#7:32]2:[#6:36]3:[#6:35](:[#6:40](-[#7:41]):[#7:39]:[#6:38]:[#7:37]:3):[#7:34]:[#6:33]:2)-[#8:26]-1)-[#6:23])-[#7:19])-[#8:15]>>[#8:12](-[#6:23])-[#6:11]1:[#6:9](-[#8:10]):[#6:8]:[#6:7](-[#6:6]-[#6@@:2](-[#6:3](=[#8:4])-[#8:5])/[#7:1]):[#6:14]:[#6:13]:1.[#8:30]\[#6@:28]1-[#6@:29](-[#6@@:27](-[#8:26]-[#6@@:25]-1/[#6:24]-[#16;+0;H0:22]-[#6:21]-[#6:20]-[#6:18](-[#6:16](=[#8:17])-[#8:15])-[#7:19])/[#7:32]1:[#6:33]:[#7:34]:[#6:35]2:[#6:40](:[#7:39]:[#6:38]:[#7:37]:[#6:36]:1:2)-[#7:41])\[#8:31]
  EC 2.1.1
  evidence: Heterologous expression, In vitro assay; doi:10.1128/AEM.00011-07

References: doi:10.1128/AEM.00011-07